Text mining of the figure suggests these Homo sapiens genes: SLC2A4, SLC2A1, PAEP, CHPT1, ARID4B, CPT2, SLC25A20, WDTC1

Caption: The metabolites are grouped in different pathways: the glycogen metabolism pathway, glycolysis, pentose phosphate pathway (PPP) and amino acid metabolism: BCAA: branched-chain amino acid; AAA: aromatic amino acid; PEP: phosphoenol pyruvic acid; MPC: mitochondrial pyruvate carrier; CPT: carnitine palmitoyl transferase; OXPHOS: oxidative phosphorylation. The TCA cycle is the final and universal step before the vast amount of ATP is created at the level of the electron transport system (OXPHOS). Apart from fat and glucose, also proteins can be catabolized to produce precursors of glycolysis and the TCA cycle. Amino acids can feed into the TCA cycle at acetyl CoA, as well as at steps further downstream from acetyl CoA (jagged arrows).
Paper: Flexibility of equine bioenergetics and muscle plasticity in response to different types of training: An integrative approach, questioning existing paradigms. Constance de Meeûs d’Argenteuil, et al. PLoS One. 2021;16(4):e0249922. PMC8043414, F1
Pathway figure: Flexibility of equine bioenergetics and muscle plasticity in response to different types of training: An integrative approach, questioning existing paradigms
